pcsk5a (ZFIN:ZDB-GENE-060531-130)
Organism: Danio rerio
Type: Gene Ontology causal activity model

Annotated activities:
- pcsk5a acts causally upstream of or within anterior lateral line development [PMID 20882679]
- pcsk5a acts causally upstream of or within neuromast development [PMID 20882679]